Complex: mPar6c-Mlgl-aPKC complex
Organism: Mus musculus
Source: CORUM 5.0

Subunits:
Llgl1
Pard6a
Prkci